4,6-pyruvoyl-beta-D-Glc-(1->3)-6-O-succinoyl-beta-D-Glc-(1->3)-beta-D-Glc-(1->6)-beta-D-Glc-(1->6)-beta-D-Glc-(1->4)-6-O-acetyl-beta-D-Glc-(1->4)-beta-D-Glc-(1->3)-alpha-D-Gal-PP-Und (cpd47400) in ModelSEED biochemistry

formula C112H176O53P2, charge -4, mass 2432.538; SMILES C/C=C(/C)CC/C=C(/C)CC/C=C(/C)CC/C=C(/C)CC/C=C(/C)CC/C=C(/C)CC/C=C(/C)CC/C=C(/C)CC/C=C(\C)CC/C=C(\C)CC/C=C(\C)COP(=O)([O-])OP(=O)([O-])O[C@H]1O[C@H](CO)[C@H](O)[C@H](O[C@@H]2O[C@H](CO)[C@@H](O[C@@H]3O[C@H](COC(C)=O)[C@@H](O[C@@H]4O[C@H](CO[C@@H]5O[C@H](CO[C@@H]6O[C@H](CO)[C@@H](O)[C@H](O[C@@H]7O[C@H](COC(=O)CCC(=O)[O-])[C@@H](O)[C@H](O[C@@H]8O[C@@H]9CO[C@@](C)(C(=O)[O-])O[C@H]9[C@H](O)[C@H]8O)[C@H]7O)[C@H]6O)[C@@H](O)[C@H](O)[C@H]5O)[C@@H](O)[C@H](O)[C@H]4O)[C@H](O)[C@H]3O)[C@H](O)[C@H]2O)[C@H]1O; InChIKey WDEUFLHLHNHGOX-BHAVIHRTSA-J

Synonyms: 4,6-pyruvoyl-beta-D-glucosyl-(1->3)-6-O-succinoyl-beta-D-glucosyl-(1->3)-beta-D-glucosyl-(1->6)-beta-D-glucosyl-(1->6)-beta-D-glucosyl-(1->4)-6-O-acetyl-beta-D-glucosyl-(1->4)-beta-D-glucosyl-(1->3)-alpha-D-galactosyl-diphosphoundecaprenol; pyruvylglucosyl-succinylglucosyl-(glucosyl)3-acetylglucosyl-glucosyl-galactosyl-diphosphoundecaprenol

MetaCyc CPD-23233

Formed in:
- H+ [outside] + 4,6-pyruvoyl-beta-D-Glc-(1->3)-6-O-succinoyl-beta-D-Glc-(1->3)-beta-D-Glc-(1->6)-beta-D-Glc-(1->6)-beta-D-Glc-(1->4)-6-O-acetyl-beta-D-Glc-(1->4)-beta-D-Glc-(1->3)-alpha-D-Gal-PP-Und [inside] <=> H+ [inside] + 4,6-pyruvoyl-beta-D-Glc-(1->3)-6-O-succinoyl-beta-D-Glc-(1->3)-beta-D-Glc-(1->6)-beta-D-Glc-(1->6)-beta-D-Glc-(1->4)-6-O-acetyl-beta-D-Glc-(1->4)-beta-D-Glc-(1->3)-alpha-D-Gal-PP-Und [outside] (rxn59280)
- Phosphoenolpyruvate + beta-D-Glc-(1->3)-6-O-succinoyl-beta-D-Glc-(1->3)-beta-D-Glc-(1->6)-beta-D-Glc-(1->6)-beta-D-Glc-(1->4)-6-O-acetyl-beta-D-Glc-(1->4)-beta-D-Glc-(1->3)-alpha-D-Gal-PP-Und => Phosphate + 4,6-pyruvoyl-beta-D-Glc-(1->3)-6-O-succinoyl-beta-D-Glc-(1->3)-beta-D-Glc-(1->6)-beta-D-Glc-(1->6)-beta-D-Glc-(1->4)-6-O-acetyl-beta-D-Glc-(1->4)-beta-D-Glc-(1->3)-alpha-D-Gal-PP-Und (rxn60078)
Consumed in:
- 2 4,6-pyruvoyl-beta-D-Glc-(1->3)-6-O-succinoyl-beta-D-Glc-(1->3)-beta-D-Glc-(1->6)-beta-D-Glc-(1->6)-beta-D-Glc-(1->4)-6-O-acetyl-beta-D-Glc-(1->4)-beta-D-Glc-(1->3)-alpha-D-Gal-PP-Und <=> H+ + Bactoprenyl diphosphate + succinoglycan (rxn57769)
- 2 4,6-pyruvoyl-beta-D-Glc-(1->3)-6-O-succinoyl-beta-D-Glc-(1->3)-beta-D-Glc-(1->6)-beta-D-Glc-(1->6)-beta-D-Glc-(1->4)-6-O-acetyl-beta-D-Glc-(1->4)-beta-D-Glc-(1->3)-alpha-D-Gal-PP-Und <=> H+ + Bactoprenyl diphosphate + succinoglycan dimer (rxn59616)